nlrc5 response to virus and bacteria
Organism: Danio rerio
Type: Gene Ontology causal activity model

Activities:
1. activity of nlrc5 [direct assay: PMID 29454830]
   is causally upstream of or within response to bacterium [direct assay: PMID 29454830]
2. activity of nlrc5 [direct assay: PMID 29454830]
   is causally upstream of or within cellular response to virus [direct assay: PMID 29454830]
3. activity of nlrc5 [direct assay: PMID 29454830]
   is causally upstream of or within regulation of immune response [direct assay: PMID 29454830]

Gene products: nlrc5